MNXR178506: RXN0-6509.c

Reaction: CPLX0-7884 (MNXM507172) + EG12385-MONOMER (MNXM511693) = MONOMER0-4189 (MNXM570887) + RCSB-MONOMER (MNXM681076)
Not balanced or not checked.
Compounds:
- CPLX0-7884 (MNXM507172; seedM:cpd29163)
- EG12385-MONOMER (MNXM511693; seedM:cpd29239)
- MONOMER0-4189 (MNXM570887; seedM:cpd29390)
- RCSB-MONOMER (MNXM681076; seedM:cpd29554)

The same reaction in each source database:
- ModelSEED rxn28768 (RXN0-6509.c): MONOMER0-4189 + RCSB-MONOMER = CPLX0-7884 + EG12385-MONOMER
